A compound

Properties:
- Formula: C10H13NO5
- Exact mass: 227.0794
- Mol weight: 227.21

Reactions:
- this compound <=> L-Phenylalanine + H2O + CO2 (R00691, EC 4.2.1.51, 4.2.1.91)
- this compound + NAD+ <=> L-Tyrosine + CO2 + NADH + H+ (R00732, EC 1.3.1.43, 1.3.1.79)
- this compound + NADP+ <=> L-Tyrosine + CO2 + NADPH + H+ (R00733, EC 1.3.1.78, 1.3.1.79)
- Oxaloacetate + this compound <=> L-Aspartate + Prephenate (R01731, EC 2.6.1.57, 2.6.1.78)
- this compound + 2-Oxoglutarate <=> Prephenate + L-Glutamate (R07276, EC 2.6.1.79)

Pathways:
- Phenylalanine, tyrosine and tryptophan biosynthesis (map00400)
- Metabolic pathways (map01100)
- Biosynthesis of secondary metabolites (map01110)
- Biosynthesis of amino acids (map01230)

Modules:
- Tyrosine biosynthesis, chorismate => arogenate => tyrosine (M00040)
- Phenylalanine biosynthesis, chorismate => arogenate => phenylalanine (M00910)

The compound described above: L-Arogenate
KEGG compound C00826
Also called: L-Arogenic acid; Pretyrosine

Cross-references:
- CAS: 53078-86-7
- PubChem: 4084
- KNApSAcK: C00007338
- NIKKAJI: J157.886C
